A Lewis y antigen
KEGG glycan G00691
Also called: (Gal)1 (GalNAc)1 (GlcNAc)1 (LFuc)2

## Properties
  Mass: 878.8
  Composition: (Gal)1 (GalNAc)1 (GlcNAc)1 (LFuc)2

## Classification
  Blood groups and carbohydrate antigens [br08110.html] > Lewis blood group
  Glycan epitopes [br08111.html]

## Cross-references
  CCSD
  :
  2688
  2689
  13940
  27684
  34948
  35828
  44020
  47069
  GlyTouCan:
  G33888AF
  JCGGDB:
  JCGG-STR008231
